Organism: Homo sapiens

Regulation collected from pathway and interaction resources:
CLDN3 (Claudin-3) acts on [this gene product] [ACSN, CellCall, HINT, HPRD, SPIKE, Wang; PMID 15070779, 10562289, 12909588, 16189514]
[this gene product] ([this gene product]) acts on [this gene product] [CellChatDB, HPRD; PMID 31942240, 11689568]
PATJ (InaD-like protein) acts on [this gene product] [Cellinker, DOMINO, HPRD, LMPID, PDZBase, SPIKE, Wang; PMID 12403818, 12021270]
TJP1 (Tight junction protein 1) acts on [this gene product] [Cellinker, HPRD, Wang; PMID 10601346, 11689568]
TJP2 (Tight junction protein 2) acts on [this gene product] [Cellinker, HPRD, Wang; PMID 10601346, 11689568]
TJP3 (Tight junction protein ZO-3) acts on [this gene product] [Cellinker, HPRD, Wang; PMID 10601346, 11689568]
BRD4 (Bromodomain-containing protein 4) acts on [this gene product] [HPRD, PhosphoPoint, SPIKE; PMID 16169070]
CD81 (CD81 antigen) acts on [this gene product] [Cellinker; PMID 20375010]
CD9 (CD9 antigen) acts on [this gene product] [Cellinker; PMID 17644758]
CLDN2 (Claudin-2) acts on [this gene product] [ACSN, CellCall, Wang; PMID 15070779]
CLDN4 (Claudin-4) acts on [this gene product] [ACSN, Wang; PMID 15070779]
EFNB1 (Ephrin-B1) acts on [this gene product] [Cellinker; PMID 16211011]
EPCAM (Epithelial cell adhesion molecule) acts on [this gene product] [Cellinker; PMID 23486470]
MPDZ (Multiple PDZ domain protein) acts on [this gene product] [Cellinker, HPRD, Wang; PMID 11689568]
PRKCA (Protein kinase C alpha type) acts on [this gene product] [PhosphoSite; PMID 31398894]
WNK4 (Serine/threonine-protein kinase WNK4) acts on [this gene product] [ACSN, HPRD, PhosphoPoint; PMID 15070779]
Signalling regulators without a cited paper, each acts on [this gene product]: PRKCB [PhosphoSite]
Signalling regulators without a cited paper, each activates [this gene product]: TNF [Wang]
CDX2 (Homeobox protein CDX-2) induces transcription of [this gene product] [ExTRI, NTNU.Curated; PMID 22719836]
CTNNB1 (Catenin beta-1) induces transcription of [this gene product] [NTNU.Curated; PMID 22719836]
SMAD4 (SMAD family member 4) represses transcription of [this gene product] [ExTRI, GEREDB, NTNU.Curated, TFactS, DoRothEA confidence D; PMID 17308096]
SNAI1 (Zinc finger protein SNAI1) induces transcription of [this gene product] [ExTRI, NTNU.Curated; PMID 16232121]
SNAI2 (Zinc finger protein SNAI2) represses transcription of [this gene product] [ExTRI, NTNU.Curated; PMID 16232121]
TCF7L2 (Transcription factor 7-like 2) induces transcription of [this gene product] [NTNU.Curated; PMID 22719836]
TFAP4 (Transcription factor AP-4) induces transcription of [this gene product] [NTNU.Curated; PMID 23752226]
hsa-miR-142-5p targets the mRNA of [this gene product] [miRTarBase; PMID 27277258]
hsa-miR-155-5p targets the mRNA of [this gene product] [miRTarBase; PMID 24604078]
hsa-miR-34c-3p targets the mRNA of [this gene product] [miRTarBase; PMID 32586280]
Phosphorylation at Thr191 by PRKCA [PhosphoSite]; PRKCB [PhosphoSite]

Intercellular roles and location: adhesion, cell adhesion, cell surface, cell surface ligand, intracellular, ligand, plasma membrane, receptor, tight junction, transmembrane
NetPath pathways: Gastrin

Target: CLDN1
Identifier: O95832
Protein name: Claudin-1